Reaction: Glycophosphatidylinositol (GPI) signal sequence (C-terminal peptide) [side 1] = Glycophosphatidylinositol (GPI) signal sequence (C-terminal peptide) [side 2]
Mass and charge balanced. Transport between compartments.
Compounds:
- Glycophosphatidylinositol (GPI) signal sequence (C-terminal peptide) (MNXM6283; biggM:gpi_sig)

The same reaction in each source database:
- BiGG: Glycophosphatidylinositol (GPI) signal sequence (C-terminal peptide) [model boundary] = Glycophosphatidylinositol (GPI) signal sequence (C-terminal peptide) [endoplasmic reticulum]
- BiGG: Glycophosphatidylinositol (GPI) signal sequence (C-terminal peptide) [model boundary] = Glycophosphatidylinositol (GPI) signal sequence (C-terminal peptide) [extracellular]
- BiGG: Glycophosphatidylinositol (GPI) signal sequence (C-terminal peptide) [cytosol] = Glycophosphatidylinositol (GPI) signal sequence (C-terminal peptide) [endoplasmic reticulum]
- BiGG: Glycophosphatidylinositol (GPI) signal sequence (C-terminal peptide) [extracellular] = Glycophosphatidylinositol (GPI) signal sequence (C-terminal peptide) [cytosol]

Names: DM gpi sig LPAREN er RPAREN; EX gpi sig; HMR 9629; HMR 9635

Source identifiers: BiGG DM_gpi_sig_r, BiGG EX_gpi_sig_e, BiGG HMR_9629, BiGG HMR_9635
MetaNetX MNXR142766
